A compound

[Properties]
* Formula: C25H28O12
* Exact mass: 520.1581
* Mol weight: 520.48

[Classification]
* Lipids > PK  Polyketides > PK13 Aromatic polyketides > PK1304 Anthracenes and phenanthrenes
* Phytochemical compounds > Polyketides > Anthraquinones > Anthraquinone type
* Glycosides > O-glycosides > Anthraquinone glycosides

Name of this compound: Chryso-obtusin glucoside
KEGG compound C10313

[Cross-references]
* CAS: 96820-54-1
* PubChem: 12499
* ChEBI: 3685
* KNApSAcK: C00002805
* NIKKAJI: J2.773.058B
